MNXR130033: aldose reductase

Reaction: NADH + 3-Bromobenzaldehyde + H(+) = 3-Bromobenzyl alcohol + NAD(+)
Mass and charge balanced.
Compounds:
- NADH (MNXM10; chebi:57945), C21H27N7O14P2, charge -2, SMILES NC(=O)C1=CN([C@@H]2O[C@H](COP(=O)([O-])OP(=O)([O-])OC[C@H]3O[C@@H](N4C=NC5=C4N=CN=C5N)[C@H](O)[C@@H]3O)[C@@H](O)[C@H]2O)C=CC1
- 3-Bromobenzaldehyde (MNXM164215; sabiorkM:25837), C7H5BrO, charge 0, SMILES O=CC1=CC(Br)=CC=C1
- H(+) (MNXM1; mnx:PROTON), H, charge 1, SMILES [H+]
- 3-Bromobenzyl alcohol (MNXM164216; sabiorkM:25857), C7H7BrO, charge 0, SMILES OCC1=CC(Br)=CC=C1
- NAD(+) (MNXM8; chebi:57540), C21H26N7O14P2, charge -1, SMILES NC(=O)C1=CC=C[N+]([C@@H]2O[C@H](COP(=O)([O-])OP(=O)([O-])OC[C@H]3O[C@@H](N4C=NC5=C4N=CN=C5N)[C@H](O)[C@@H]3O)[C@@H](O)[C@H]2O)=C1
EC numbers: 1.1.1.21 (aldose reductase)

The same reaction in each source database:
- SABIO-RK 10777: NADH + H+ + 3-Bromobenzaldehyde = NAD+ + 3-Bromobenzyl alcohol
